MNXR129498: acylcarnitine hydrolase

Reaction: hexadecanoate + (R)-carnitine + H(+) = O-hexadecanoyl-(R)-carnitine + H2O
Mass and charge balanced.
Compounds:
- hexadecanoate (MNXM108; chebi:7896), C16H31O2, charge -1, SMILES CCCCCCCCCCCCCCCC(=O)[O-]
- (R)-carnitine (MNXM1105737; chebi:16347), C7H15NO3, charge 0, SMILES C[N+](C)(C)C[C@H](O)CC(=O)[O-]
- H(+) (MNXM1; mnx:PROTON), H, charge 1, SMILES [H+]
- O-hexadecanoyl-(R)-carnitine (MNXM730425; chebi:17490), C23H45NO4, charge 0, SMILES CCCCCCCCCCCCCCCC(=O)O[C@H](CC(=O)[O-])C[N+](C)(C)C
- H2O (WATER; mnx:WATER), H2O, charge 0, SMILES [H]O[H]
EC numbers: 3.1.1.28 (acylcarnitine hydrolase)

The same reaction in each source database:
- SABIO-RK 10185: H2O + L-Palmitoylcarnitine = L-Carnitine + Palmitate
